Purine Utilization

Functional roles, each with the reactions it catalyses.

Beta-hexosaminidase (EC 3.2.1.52)
  H2O + Chitobiose => 2 N-Acetyl-D-glucosamine (rxn00016)
Guanine deaminase (EC 3.5.4.3)
  H2O + H+ + Guanine <=> NH3 + XAN (rxn01225)
Periplasmic aromatic aldehyde oxidoreductase, FAD binding subunit YagS
  H2O + NAD + HYXN <=> NADH + H+ + XAN (rxn01297)
  H2O + NAD + XAN <=> NADH + H+ + Urate (rxn01522)
Xanthine dehydrogenase iron-sulfur subunit (EC 1.17.1.4)
  H2O + NAD + HYXN <=> NADH + H+ + XAN (rxn01297)
  H2O + NAD + XAN <=> NADH + H+ + Urate (rxn01522)
Xanthine dehydrogenase, FAD binding subunit (EC 1.17.1.4)
  H2O + NAD + HYXN <=> NADH + H+ + XAN (rxn01297)
  H2O + NAD + XAN <=> NADH + H+ + Urate (rxn01522)
Xanthine dehydrogenase, iron-sulfur cluster and FAD-binding subunit A (1.17.1.4)
  H2O + NAD + HYXN <=> NADH + H+ + XAN (rxn01297)
  H2O + NAD + XAN <=> NADH + H+ + Urate (rxn01522)
Xanthine dehydrogenase, molybdenum binding subunit (EC 1.17.1.4)
  H2O + NAD + HYXN <=> NADH + H+ + XAN (rxn01297)
  H2O + NAD + XAN <=> NADH + H+ + Urate (rxn01522)
Uricase (EC 1.7.3.3)
  H2O + O2 + Urate => H2O2 + 5-Hydroxyisourate (rxn01523)
Xanthine oxidase (EC 1.17.3.2)
  H2O + O2 + HYXN => H2O2 + XAN (rxn01298)
  H2O + O2 + XAN => H2O2 + Urate (rxn01524)
Xanthine permease
  H+ [outside] + XAN [outside] <=> H+ [inside] + XAN [inside] (rxn05202)
Allantoin racemase (EC 5.1.99.3)
  Allantoin <=> (R)-Allantoin (rxn02761)
Cytosine/purine/uracil/thiamine/allantoin permease family protein
  H+ [outside] + Uracil [outside] <=> H+ [inside] + Uracil [inside] (rxn05197)
  H+ [outside] + Cytosine [outside] <=> H+ [inside] + Cytosine [inside] (rxn05527)
  H+ [outside] + Allantoin [outside] <=> H+ [inside] + Allantoin [inside] (rxn05682)
  H+ [outside] + Thiamin [outside] <=> H+ [inside] + Thiamin [inside] (rxn09657)
Xanthine/uracil/thiamine/ascorbate permease family protein
  H+ [outside] + HYXN [outside] <=> H+ [inside] + HYXN [inside] (rxn05201)
Allantoin permease
  H+ [outside] + Allantoin [outside] <=> H+ [inside] + Allantoin [inside] (rxn05682)

Class: Nucleosides and Nucleotides